2-oxopent-4-enoate hydratase
EC 4.2.1.80
Class: Lyases > Carbon-oxygen lyases > Hydro-lyases
Systematic name: (S)-4-hydroxy-2-oxopentanoate hydro-lyase ((2Z)-2-hydroxypenta-2,4-dienoate-forming)
Also called: 2-keto-4-pentenoate hydratase; OEH; 2-keto-4-pentenoate (vinylpyruvate)hydratase; 4-hydroxy-2-oxopentanoate hydro-lyase; 4-hydroxy-2-oxopentanoate hydro-lyase (2-oxopent-4-enoate-forming); mhpD (gene name); ahdF (gene name); todG (gene name); cmtF (gene name); xylJ (gene name); cnbE (gene name)

[Reaction]
- (S)-4-hydroxy-2-oxopentanoate = (2Z)-2-hydroxypenta-2,4-dienoate + H2O

[Reactions in KEGG]
- 4-Carboxy-4-hydroxy-2-oxoadipate <=> 4-Carboxy-2-oxo-3-hexenedioate + H2O (R04781)
- (4E)-2-Oxohexenoic acid + H2O <=> 4-Hydroxy-2-oxohexanoic acid (R05297)
- 2-Hydroxy-2,4-pentadienoate + H2O <=> 4-Hydroxy-2-oxopentanoate (R02601)

[Substrates]
- (S)-4-hydroxy-2-oxopentanoate

[Products]
- (2Z)-2-hydroxypenta-2,4-dienoate; H2O

[Pathways]
- Phenylalanine metabolism (map00360)
- Benzoate degradation (map00362)
- Dioxin degradation (map00621)
- Xylene degradation (map00622)
- Metabolic pathways (map01100)
- Microbial metabolism in diverse environments (map01120)

[Comment]
- The enzyme is involved in the catechol meta-cleavage pathway, a major mechanism for degradation of aromatic compounds. Also acts, more slowly, on cis-2-oxohex-4-enoate, but not on the trans-isomer. The enzyme was named when it was thought that the substrate is 2-oxopent-4-enoate. However, it was later found that the actual substrate is its tautomer (2Z)-2-hydroxypenta-2,4-dienoate. In some organisms the enzyme forms a complex with EC 4.1.1.77, 2-oxo-3-hexenedioate decarboxylase (previously named 4-oxalocrotonate decarboxylase).

[Orthologs]
- 2-keto-4-pentenoate hydratase (mhpD, K02554): E. coli mhpD
- 2-oxopent-4-enoate/cis-2-oxohex-4-enoate hydratase (bphH, xylJ, K18364)

[History]
- EC 4.2.1.80 created 1984

[References]
- Kunz DA et al. Metabolism of allylglycine and cis-crotylglycine by Pseudomonas putida (arvilla) mt-2 harboring a TOL plasmid. J Bacteriol 148:72-82 (1981) PMID:7287632
- Harayama S et al. Physically associated enzymes produce and metabolize 2-hydroxy-2,4-dienoate, a chemically unstable intermediate formed in catechol metabolism via meta cleavage  in Pseudomonas putida. J Bacteriol 171:6251-8 (1989) PMID:2681159
- Pollard JR and Bugg TD. Purification, characterisation and reaction mechanism of monofunctional 2-hydroxypentadienoic acid hydratase from Escherichia coli. Eur J Biochem 251:98-106 (1998) PMID:9492273
